Metformin combats high glucose-induced damage to the osteogenic differentiation of human periodontal ligament stem cells via inhibition of the NPR3-mediated MAPK pathway
Metformin combats high glucose-induced damage to the osteogenic differentiation of human periodontal ligament stem cells via inhibition of the NPR3-mediated MAPK pathway. Yi-Lin Zhang, et al. Stem Cell Res Ther. 2022;13:305. PMC9284897, F8

Schematic of the identified signaling molecules/pathways involved in the metformin-enhanced osteogenic differentiation of periodontal ligament stem cells under high glucose

Candidate Homo sapiens genes, from OCR of the figure and alias matching: MAPK1, MAPK3, MAPK11, MAPK12, MAPK13, MAPK14, MAPK8, MAPK9, MAPK10, CRK, AIMP2, GRAP2, AHSA1, POLDIP2, NPR3, NPRL3, CNP, NPPC
